Pathway figure: Intrinsic and extrinsic apoptotic pathways
Paper: Glycosidated phospholipids: uncoupling of signalling pathways at the plasma membrane. Kerstin Danker, et al. Br J Pharmacol. 2010 May;160(1):36-47. PMC2860204, F3
Automatic matches of the figure's words to Homo sapiens gene names (unchecked): FAS, BCL2L1, BID, FADD, BCL2

Caption: Intrinsic and extrinsic apoptotic pathways. The extrinsic pathway is initiated by binding of ligands (FasL, tumour necrosis factor, or other cytokines) to death receptors, which recruits the adaptor protein Fas-associated Death Domain (FADD), and, consequently, procaspase-8. The formation of the death-inducing-signaling-complex (DISC) results in cleavage and auto-activation of caspase-8. The activated caspase-8 can then proteolytically activate downstream caspases (particularly caspase-3), which induce cell shrinkage, membrane blebbing and DNA fragmentation. Apoptosis can also be triggered by various apoptotic stimuli, which results in the activation of the intrinsic pathway. Here, caspase-8 cleaves and activates Bid. Subsequently, t-Bid translocates to the mitochondria where it can induce the oligomerization of Bax and/or Bak in the outer mitochondrial membrane leading to cytochrome c release. Afterwards, Apaf-1 binds cytochrome c and recruits caspase-9 to form a large complex, called apoptosome, which is responsible for the following avtivation of caspase-3. Anti-apoptotic Bcl-2 and Bcl-xL oppose the effecst of Bid and Bax.
